glycopyrrolate
Type: synthetic organic, approved drug

Targets:
1. M1 receptor [CHRM1] (antagonist; pIC50 9.6-10.1; human; PMID 21036043, 22854200)
2. M2 receptor [CHRM2] (antagonist; pIC50 8.7-9.5; human; PMID 21036043, 22854200)
3. M3 receptor [CHRM3] (antagonist; pIC50 9.6-9.8; human; PMID 21036043, 22854200)
4. M4 receptor [CHRM4] (antagonist; pKi 9.1-10.0; human; PMID 21036043, 22854200)
5. M5 receptor [CHRM5] (antagonist; pKi 8.9-9.9; human; PMID 21036043, 22854200)